# Motilin receptor (gene MLNR, UniProt O43193, HMDBP13946); also called G-protein coupled receptor 38

Organism: Homo sapiens
Specific function: Receptor for motilin.
Domains: 7tm_1 (PF00001)

## Pathways
Neuroactive ligand-receptor interaction (map04080)

## Gene Ontology
Biological process: G-protein coupled receptor signaling pathway
Cellular component: integral to membrane; plasma membrane
Molecular function: G-protein coupled peptide receptor activity; hormone binding

## References
PMID 15057823, PMID 9441746, PMID 10381885, PMID 11322507